Reaction: D-glucose + Acceptor = D-glucono-1,5-lactone + a reduced two electron carrier
Not balanced or not checked.
Compounds:
- D-glucose (MNXM1364061; chebi:4167), C6H12O6, charge 0, SMILES OC[C@H]1OC(O)[C@H](O)[C@@H](O)[C@@H]1O
- Acceptor (MNXM8975; keggC:C00028)
- D-glucono-1,5-lactone (MNXM1369177; chebi:16217), C6H10O6, charge 0, SMILES O=C1O[C@H](CO)[C@@H](O)[C@H](O)[C@H]1O
- a reduced two electron carrier (MNXM36; metacycM:Donor-H2), H4*, charge 0, SMILES [H][*]([H])([H])[H]

The same reaction in each source database:
- MetaCyc: D-glucopyranose + an oxidized electron carrier = D-glucono-1,5-lactone + a reduced two electron carrier
- ModelSEED: D-Glucose + Acceptor = Gluconolactone + Donor-H2

Names: soluble quinoprotein glucose dehydrogenase
EC numbers: 1.1.99.35 (soluble quinoprotein glucose dehydrogenase)
Source identifiers: MetaCyc RXN-11334, ModelSEED rxn43580
MetaNetX MNXR116859
